# ITPKB
Type: protein
Organism: Homo sapiens
Identifier: P27987
Protein name: Inositol-trisphosphate 3-kinase B

Curated causal relations that act on it:
PRKCA (Protein kinase C alpha type) down-regulates the activity of ITPKB.
  Evidence (PMID 9374536; in vitro): However, when assayed in the presence of calcium/calmodulin, the activity of the B isoform was decreased following phosphorylation by either protein kinase.

PRKACA (cAMP-dependent protein kinase catalytic subunit alpha) down-regulates the activity of ITPKB by phosphorylation.
  Evidence (PMID 9374536; in vitro): Two isoforms of the inositol 1,4,5-trisphosphate 3-kinase have been identified, the A form and the B form. phosphorylation of isoform A by the cyclic AMP-dependent protein kinase increased activity 1.5-fold, whereas phosphorylation of isoform B decreased activity by 45%. major phosphorylation sites in the protein are Ser119 for PKA. Ser119 in the A isoform is conserved in the B isoform as Ser328